Pathway figure: Salinity Stress on Chloroplast Structure and Function
Paper: Effects of Salinity Stress on Chloroplast Structure and Function. Abdul Hameed, et al. Cells. 2021 Aug;10(8):2023. PMC8395010, F2

Caption: The Foyer–Halliwell–Asada pathway (also known as the ascorbate–glutathione cycle) and the water–water cycle are responsible to quench the superoxide radicles and hydrogen peroxide in the chloroplasts.
